MNXR199148: reaction in the MetaNetX namespace

Reaction: dihydrogenistein (MNXM1370045) = genistein (MNXM1476)
Not balanced or not checked.

The same reaction in each source database:
- KEGG R13061: Genistein <=> Dihydrogenistein
